Pathway: L-arginine biosynthesis
Organism: Ruminiclostridium cellulolyticum (strain ATCC 35319 / DSM 5812 / JCM 6584 / H10) (Clostridium cellulolyticum)

Class: Amino-acid biosynthesis

Regulator: Arginine repressor, gene argR (Ccel_1897), UniProt B8I3A2
  Location: Cytoplasm
  Function: Regulates arginine biosynthesis genes.

Sub-pathway: L-arginine from L-ornithine and carbamoyl phosphate
Step 3 of 3: Argininosuccinate lyase, gene argH (Ccel_1344), UniProt B8I1A0, EC 4.3.2.1
  2-(N(omega)-L-arginino)succinate = fumarate + L-arginine [RHEA:24020]
  Location: Cytoplasm
  Evidence for the pathway: by sequence model
